Pathway: dUMP biosynthesis
Organism: Baumannia cicadellinicola subsp. Homalodisca coagulata

Class: Pyrimidine metabolism

Sub-pathway: dUMP from dCTP (dUTP route)
Step 1 of 2: dCTP deaminase, gene dcd (BCI_0395), UniProt Q1LT76, EC 3.5.4.13
  dCTP + H2O + H(+) = dUTP + NH4(+) [RHEA:22680]
  Function: Catalyzes the deamination of dCTP to dUTP.
  Evidence for the pathway: by sequence model
Step 2 of 2: Deoxyuridine 5'-triphosphate nucleotidohydrolase, gene dut (BCI_0182), UniProt Q1LTS1, EC 3.6.1.23
  dUTP + H2O = dUMP + diphosphate + H(+) [RHEA:10248]
  Cofactors: Mg(2+)
  Evidence for the pathway: by sequence model
